Signed pathway graph from Reactome. Organism: Homo sapiens.

- 2-Oxoglutarate activates or gives rise to (+) Ethanal; Methanal; Succinate; CO2
- O2 activates or gives rise to (+) Ethanal; Methanal; Succinate; CO2
- ALKBH3 activates or gives rise to (+) Methanal; CO2
- Fe++ activates or gives rise to (+) Methanal; CO2

Genes (1): ALKBH3

Pathway: ABH3 mediated Reversal of Alkylation Damage